creatinine degradation III (MetaCyc pathway; reactions matched in BKMS-react)

1. methylguanidine + H2O = methylamine + urea
   enzyme: methylguanidinase (EC 3.5.3.16)
   note: natural substrates
   ids: KEGG R01589; MetaCyc METHYLGUANIDINASE-RXN; BRENDA BR22726
2. creatinine + H2O + reduced two electron carrier = methylguanidinium + acetate + oxidized electron carrier
   enzyme: no enzyme assigned
   note: natural substrates, generic
   ids: MetaCyc RXN-7261
Gene names in square brackets are Swiss-Prot proteins with that EC number.